Organism: Homo sapiens

Receptors in cell-cell communication lists:
Attractin (ATRN): listed by Kirouac 2010

Ligand: agouti related protein homolog (AGRP)